pentose phosphate pathway in Arabidopsis thaliana
Subsystem of OptFlux repository model Arabidopsis_core_model, a genome-scale metabolic model of Arabidopsis thaliana. It holds 5 reactions and 15 genes.

1. G6P dehydrogenase, EC 1.1.1.49
   NADP+ + Glucose 6-phosphate -> H+, proton + NADPH + Glucono-delta-lactone-6-phosphate  (chloroplast)
   Genes: G6PD2 [AT5G13110] or G6PD3 [AT1G24280] or G6PD5 [AT3G27300] or G6PD1 [AT5G35790] or G6PD4 [AT1G09420]

2. 6-Phosphogluconolactonase, EC 3.1.1.31
   H2O, water + Glucono-delta-lactone-6-phosphate -> H+, proton + 6-Phospho-D-gluconate  (chloroplast)
   Genes: PGL1 [AT1G13700] or PGL2 [AT3G49360] or PGL5 [AT5G24420] or PGL4 [AT5G24410] or EMB2024 [AT5G24400]

3. 6PG dehydrogenase, EC 1.1.1.44
   NAD+ + 6-Phospho-D-gluconate <-> CO2, carbon dioxide + Ribulose 5-phosphate + NADH  (chloroplast)
   Genes: AT3G02360 or AT1G64190 or AT5G41670

4. 6PG dehydrogenase, EC 1.1.1.44
   NADP+ + 6-Phospho-D-gluconate <-> NADPH + CO2, carbon dioxide + Ribulose 5-phosphate  (chloroplast)
   Genes: AT3G02360 or AT1G64190 or AT5G41670

5. Transaldolase, EC 2.2.1.2
   Glyceraldehyde 3-phosphate + Sedoheptulose 7-phosphate <-> Fructose 6-phosphate + Erythrose 4-phosphate  (chloroplast)
   Genes: TRA2 [AT5G13420] or AT1G12230